Pathway figure: Unfolded protein response pathway
Paper: Noncoding RNAs: modulators and modulatable players during infection-induced stress response. Partha Chattopadhyay, et al. Brief Funct Genomics. 2021 Jan 25 :elaa026. PMC7929421, F2
Automatic matches of the figure's words to Homo sapiens gene names (unchecked): ATF6, MALAT1, TRAF2, EIF2A, XBP1, ATF4, BCL2

Caption: Unfolded protein response pathway. The signalling flow in a UPR pathway is shown schematically. From left to right, the panels represent ATF6, PERK and IRE1 axis of the UPR, respectively. Role of ncRNA at different stages are highlighted with arrows. (eIF2α- Eukaryotic transcription Initiation Factor 2 α, S1P- Site 1 protease, S2P- Site 2 protease, BCL2- B Cell Lymphoma 2). The acronyms for rest of the genes are included in the manuscript.
